4-nitroacetophenone
Homo sapiens, Comparative Toxicogenomics Database, MeSH C001972

Interactions in context:
- DHRS3 protein results in increased metabolism of 4-nitroacetophenone (PMID 25451588)
